Text mining of the figure suggests these Homo sapiens genes: SMAD2, SMAD3, CDH2, CDH1
Text mining of the figure suggests these Mus musculus genes: Smad2, Smad3, Ecs, Cdh2, Cdh1

Caption: AS-IV down-regulated TGF-β1 expression in HG-induced tubular epithelial cells (TECs), which promoted the phosphorylation levels of Smad2 and Smad3. The phosphorylation of Smad2 and Smad3 further promoted the expressions of the epithelial makers and inhibited the expressions of the mesenchymal markers, leading to EMT inhibition.
Paper: Astragaloside IV attenuates high glucose-induced EMT by inhibiting the TGF-β/Smad pathway in renal proximal tubular epithelial cells. Ya-Ning Wang, et al. Biosci Rep. 2020 Jun 26;40(6):BSR20190987. PMC7313447, F7
Pathway figure: Astragaloside IV attenuates high glucose-induced EMT by inhibiting the TGFB/Smad pathway in renal proximal tubular epithelial cells
